Protein: Aqp2 (aquaporin 2)
Species: Rattus norvegicus
Database: PhosphoSitePlus regulatory sites
Protein type: Channel, misc.; Membrane protein, integral; Membrane protein, multi-pass; Transporter; Transporter, aquaporin family
UniProt: P34080

Modified sites with a known effect (5):
- S256 phosphorylation: REVRRRQsVELHSPQ | function: activity, induced; molecular association, regulation; intracellular localization | process: endocytosis, inhibited | protein binding: GDI2 (disrupted); HSP70 (disrupted); RAN (disrupted); ANXA2 (disrupted); HSC70 (disrupted); GRP78 (induced); PPP1CA (disrupted) | PMID 10653816; 10710543; 12897058; 15010357; 18434387; 19209902; 21148409; 22403603; 23559583; 24700872; 32113684; 32295252
- S261 phosphorylation: RQSVELHsPQSLPRG | function: molecular association, regulation; ubiquitination; intracellular localization; activity, inhibited | process: exocytosis, induced; endocytosis, inhibited | protein binding: GRP78 (disrupted); GDI2 (disrupted); HSP70 (disrupted); RAN (disrupted); ANXA2 (disrupted); HSC70 (disrupted); PPP1CA (disrupted) | PMID 19209902; 21148409; 21525134; 26147297; 27488997; 28668390; 32113684
- S264 phosphorylation: VELHSPQsLPRGSKA | function: ubiquitination; intracellular localization; activity, inhibited | process: exocytosis, induced; endocytosis, inhibited | PMID 18287043; 26147297; 27488997; 32113684
- S269 phosphorylation: PQSLPRGsKA_____ | function: intracellular localization | process: endocytosis, inhibited | PMID 18843259; 20089674; 22403603; 23559583; 26147297; 30488437; 32113684
- K270 ubiquitylation: QSLPRGSkA______ | function: intracellular localization | PMID 21148409
